1-(9Z-octadecenoyl)-sn-glycero-3-phosphate + hexadecanoyl-CoA = 1-hexadecanoyl-2-(9Z-octadecenoyl)-sn-glycero-3-phosphate + CoA
Rhea reaction RHEA:42592

Left side:
- 1-(9Z-octadecenoyl)-sn-glycero-3-phosphate [1-oleoyl-sn-glycero-3-phosphate(2−)]: CHEBI:74544; formula C21H39O7P, charge -2; SMILES CCCCCCCC/C=C\CCCCCCCC(=O)OC[C@@H](O)COP(=O)([O-])[O-]
- hexadecanoyl-CoA [palmitoyl-CoA(4−)]: CHEBI:57379; formula C37H62N7O17P3S, charge -4; SMILES CCCCCCCCCCCCCCCC(=O)SCCNC(=O)CCNC(=O)[C@H](O)C(C)(C)COP(=O)([O-])OP(=O)([O-])OC[C@H]1O[C@@H](n2cnc3c(N)ncnc32)[C@H](O)[C@@H]1OP(=O)([O-])[O-]
Right side:
- 1-hexadecanoyl-2-(9Z-octadecenoyl)-sn-glycero-3-phosphate [1-palmitoyl-2-oleoyl-sn-glycero-3-phosphate(2−)]: CHEBI:64839; formula C37H69O8P, charge -2; SMILES CCCCCCCC/C=C\CCCCCCCC(=O)O[C@H](COC(=O)CCCCCCCCCCCCCCC)COP(=O)([O-])[O-]
- CoA [coenzyme A(4−)]: CHEBI:57287; formula C21H32N7O16P3S, charge -4; SMILES CC(C)(COP(=O)([O-])OP(=O)([O-])OC[C@H]1O[C@@H](n2cnc3c(N)ncnc32)[C@H](O)[C@@H]1OP(=O)([O-])[O-])[C@@H](O)C(=O)NCCC(=O)NCCS
Reaction SMILES (left to right): CCCCCCCC/C=C\CCCCCCCC(=O)OC[C@@H](O)COP(=O)([O-])[O-].CCCCCCCCCCCCCCCC(=O)SCCNC(=O)CCNC(=O)[C@H](O)C(C)(C)COP(=O)([O-])OP(=O)([O-])OC[C@H]1O[C@@H](N2C=NC3=C2N=CN=C3N)[C@H](O)[C@@H]1OP(=O)([O-])[O-]>>[H][C@@](COC(=O)CCCCCCCCCCCCCCC)(COP(=O)([O-])[O-])OC(=O)CCCCCCC/C=C\CCCCCCCC.CC(C)(COP(=O)([O-])OP(=O)([O-])OC[C@H]1O[C@@H](N2C=NC3=C2N=CN=C3N)[C@H](O)[C@@H]1OP(=O)([O-])[O-])[C@@H](O)C(=O)NCCC(=O)NCCS
Status: approved, chemically balanced.

Enzymes curated in Swiss-Prot (6 proteins, 4 organisms):
- Homo sapiens (Human): AGPAT3, 1-acyl-sn-glycerol-3-phosphate acyltransferase gamma (Q9NRZ7; physiological direction left-to-right; experimental; PMID:21173190); AGPAT5, 1-acyl-sn-glycerol-3-phosphate acyltransferase epsilon (Q9NUQ2; physiological direction left-to-right; experimental; PMID:21173190)
- Saccharomyces cerevisiae (strain ATCC 204508 / S288c) (Baker's yeast): TGL5, Triacylglycerol lipase 5 (Q12043; physiological direction left-to-right; experimental; PMID:20016004)
- Mus musculus (Mouse): Agpat5, 1-acyl-sn-glycerol-3-phosphate acyltransferase epsilon (Q9D1E8; physiological direction left-to-right; by similarity); Agpat3, 1-acyl-sn-glycerol-3-phosphate acyltransferase gamma (Q9D517; physiological direction left-to-right; by similarity)
- Pongo abelii (Sumatran orangutan) (Pongo pygmaeus abelii): AGPAT3, 1-acyl-sn-glycerol-3-phosphate acyltransferase gamma (Q5RA57; physiological direction left-to-right; by similarity)

Literature: PMID:21173190, PMID:20016004
